Pathway figure: GPR30 signaling pathway
Paper: The GPR30 Receptor Is Involved in IL-6-Induced Metastatic Properties of MCF-7 Luminal Breast Cancer Cells. Ana Carolina Tirado-Garibay, et al. Int J Mol Sci. 2024 Aug;25(16). PMC11354767, F6
Text mining of the figure suggests these Homo sapiens genes: SRC, HBEGF, GRB2, EGFR, STAT3

Caption: GPR30 signaling pathway. (a) The canonical E2 signaling through ER-α and the physical interaction of GPR30 with ER-α are represented. Also, the GPR30 activation by E2 is shown (b); this receptor has been associated with an inhibitory Gα-protein, which impairs the adenylate cyclase activity and, therefore, the CREB nuclear translocation. (c) The βγ units trigger the PI3K/AKT pathway and the transactivation of EGFR through the release of HB-EGF. These units also activate the MAPK pathway through SRC/SHP2. (d) The EGFR and IL-6 signaling crosstalk at the STAT3 level. (e) The GPR30 and IL-6 pathways converge at the SHP2 level, resulting in gene expression. (f) The GPR30 antagonist G15 impairs the ligand activation of GPR30, and the Pertussis toxin (PTX) inhibits the Gαi activation. Created with BioRender.com
